EC 3.4.21.75: Furin (BRENDA) (part 2 of 10)
Reaction: Release of mature proteins from their proproteins by cleavage of -Arg-Xaa-Yaa-Arg-/- bonds, where Xaa can by any amino acid and Yaa is Arg or Lys. Releases albumin, complement component C3 and von Willebrand factor from their respective precursors
Substrates and products in Homo sapiens: 2-aminobenzoyl-Arg-Val-Lys-Arg-Gly-Leu-Ala-Tyr(NO2)-Asp + H2O -> ? [Opal 2005]; tert-butyloxycarbonyl-Arg-Val-Arg-Arg-4-methylcoumaryl-7-amide + H2O -> tert-butyloxycarbonyl-Arg-Val-Arg-Arg + 7-amino-4-methylcoumarin [Podsiadlo 2004]; pGlu-Arg-Thr-Lys-Arg-4-methylcoumaryl-7-amide + H2O -> ? [Kacprzak 2004]; ADAMTS9 propeptide + H2O -> ? (ADAMTS is a disintegrin and metalloprotease domain with thrombospondin type 1 repeats) [Koo 2006]; RPTPkappa + H2O -> ? (furin is required for S1 processing of RPTPkappa in the secretory pathway. Purified furin cleaves RPTPkappa within the membrane-proximal fibronectin type III domain at the sequence RTKR) [Anders 2006]; membrane-tethered membrane type-1 matrix metallo-proteinase + H2O -> ? (there are two furin cleavage motifs, R89-R-P-R-C93 and R108-R-K-R-Y112) [Remacle 2006]; tert-butyloxycarbonyl-RVRR-4-methylcoumaryl-7-amide + H2O -> ? [Dufour 2005]; pro-von Willebrand factor + H2O -> ? [Han 2007]; histonin + H2O -> ? (furin releases intact histonin monomers from F4-multimeric histonin (12-mer). Histonin has an RLKR motif at the C-terminus after which furin cleaves specifically) [Kim 2008]; PC2-S383A -> ? (furin fully processes the PC2 mutant at the secondary site in AtT-20 cells, site is accessible to in trans cleavage) [Lee 2007]; is not able to cleave mutant Shiga-2D toxin [Kurmanova 2007]; Shiga toxin + H2O -> ? (not only the sequence known to be a minimal furin-recognition site, but also the structure around this site are important for furin processing of Shiga toxin and for rapid intoxication) [Kurmanova 2007]; procollagen V + H2O -> ? (proteolytic processing of the proalpha1(V) C-propeptide chain. Proteolytic C-propeptide removal by furin occurs between Arg1585 and Asn1586. Processing of the C-propeptide by furin is more efficient than processing by bone morphogenetic protein-1) [Bonod-Bidaud 2007]; PC1/3 C-terminal peptide + H2O -> ? (cleavage by furin into a peptide with an apparent molecular mass of 12.5 kDa. Cleavage of the C-terminal to the pair of Args occupying positions 627 and 628) [Rabah 2007]; HIV-1 gp160 + H2O -> ? (13mer and 19mer peptides digested equally well by furin at site1, showing complete processing at 5 h. 41mer and 51mer peptides are either barely or unprocessed, respectively. Product inhibition does not explain inability of furin to process the 41mer and 51mer peptides. Extended sequences require heparin for optimal processing) [Pasquato 2007]; pyroglutamic acid-Arg-Thr-Lys-Arg-7-amido-4-methylcoumarin + H2O -> ? [Pasquato 2007]
Substrates and products in Homo sapiens: gp40/15 + H2O -> gp40 + gp15 (cleaves recombinant Cryptosporidium parvum and Cryptosporidium hominis gp40/15. Putative furin cleavage site RSRR) [Wanyiri 2007]; gp40/15 subtype 1e + H2O -> gp40 + gp15 (RSRR sequence is replaced by ISKR, has an alternative furin cleavage site at KSISKR2) [Wanyiri 2007]; mutation in the RSRR cleavage site prevents processing of gp40/15 [Wanyiri 2007]; t-butyloxycarbonyl-Arg-Val-Arg-Arg-7-amido-4-methylcoumarin + H2O -> ? [Wanyiri 2007]; Abz-RVKRGLAY(NO2)D-OH + H2O -> ? [Feliciangeli 2006]; PCSK9 + H2O -> ? (cleavage by furin at Arg218. Mutations R218S, F216L, and D374Y of PCSK9 associated with hypercholesterolemia result in total or partial loss of furin/PC5/6A processing at the motif RFHR21, mutant A443T shows enhanced susceptibility to furin cleavage) [Benjannet 2006]; hemagglutinin + H2O -> ? [Shiryaev 2007]; PA83 + H2O -> PA63 + PA20 [Shiryaev 2007]; Pseudomonas exotoxin A + H2O -> ? [Shiryaev 2007]; pyroglutamic acid-Arg-Thr-Lys-Arg-methylcoumaryl-7-amide + H2O -> ? [Shiryaev 2007, Tellier 2007]; epithelial Na+ channel + H2O -> ? (furin-dependent cleavage of the ectodomain at two sites in the alpha subunit and at a single site within the gamma subunit. Cleavage of the gamma subunit by furin and prostasin is required to release an inhibitory domain) [Bruns 2007]; highly pathogenic Queretaro H5N2 hemagglutinin + H2O -> ? (only processed in the presence of heparin) [Pasquato 2008]; influenza deltaK-Fujian-like H5N1 hemagglutinin + H2O -> ? (76% processed) [Pasquato 2008]; influenza Fujian-like H5N1 hemagglutinin + H2O -> ? (70% processed) [Pasquato 2008]; influenza variant Fujian-like H5N1 hemagglutinin + H2O -> ? (mutations at the furin-processing site of the hemagglutinin, is less cleaved (38%) by furin as compared to the parent Fujian-like strain derived peptides) [Pasquato 2008]; low pathogenic Mexico H5N2 hemagglutinin is not processed by furin [Pasquato 2008]; inactive pro-MT1-MMP + H2O -> active MT1-MMP + ? [Tellier 2007]; SARS coronavirus spike glycoprotein + H2O -> ? (introduction of a prototypic furin recognition motif at R667 allows for efficient cleavage of the mutant glycoprotein) [Follis 2006]; Ac-Arg-Val-Arg-Arg-4-nitroanilide + H2O -> Ac-Arg-Val-Arg-Arg + 4-nitroaniline [Komiyama 2009]; anthrax protective antigen precursor + H2O -> ? [Komiyama 2009]; CPA95 + H2O -> ? [Komiyama 2009]; membrane-type 1-matrix metalloproteinase + H2O -> ? [Komiyama 2009]; N-tert-butoxycarbonyl-Arg-Val-Arg-Arg-4-methylcoumarin 7-amide + H2O -> ? [Komiyama 2009]
Substrates and products in Homo sapiens: POMC prohormone precursor + H2O -> ACTH + alpha-MSH + beta-endorphin (human pituitary may utilize the cathepsin L and prohormone convertase pathways for producing POMC-derived peptide hormones) [Hook 2009]; pro-hepcidin + H2O -> active mature hepcidin (furin processes the iron-regulatory peptide hepcidin to the bioactive mature hepcidin-25 form) [Gagliardo 2009]; hepatitis B e antigen precursor + H2O -> ? [Ito 2009]; membrane type-1 matrix metalloproteinase + H2O -> (not stated) [Coppola 2008]; Abz-Arg-Val-Lys-Arg-Gly-Leu-Ala-Tyr(NO2)-Asp-OH + H2O -> ? [Gawlik 2009]; anthrax protective antigen-83 + H2O -> anthrax protective antigen-63 + ? [Gawlik 2009]; a three-step autocatalytic processing including the cleavage of the prodomain at the Arg-Leu-Gln-Arg89Q-Glu90 site, is required for the efficient activation of furin [Gawlik 2009]; Pyr-Arg-Thr-Lys-Arg-4-methylcoumaryl-7-amide + H2O -> ? [Gawlik 2009]; Abz-GIRRKRSVSHQ-EDDnp + H2O -> Abz-GIRRKR + SVSHQ-EDDnp [Izidoro 2009]; Abz-SGRSRRAIDLQEDDnp + H2O -> Abz-SGRSRR + AIDLQEDDnp [Izidoro 2009]; Abz-SKRSRRSVSVQ-EDDnp + H2O -> Abz-SKRSRR + SVSVQ-EDDnp [Izidoro 2009]; acetyl-RVRR-4-methylcoumarin 7-amide + H2O -> acetyl-RVRR + 7-amino-4-methylcoumarin [Izidoro 2009, Dragulescu-Andrasi 2009]; hBMP-2 precursor protein + H2O -> ? (cleavage sites are HKREKR-/-QAKH and HVRISR-/-SLHQ) [Izidoro 2009]; hBMP-4 precursor protein + H2O -> ? (cleavage sites are RRRAKR-/-SPKH and HVRISR-/-SLPQ) [Izidoro 2009]; furin is a proprotein convertase that requires the cleavage sequence R-X-K/R-R, clear interdependence of furin subsites, substrate specificity with synthetic peptide substrates, overview [Izidoro 2009]; pro-hADAM-15 protein + H2O -> ? (cleavage site is HIRRRR-/-DVVT) [Izidoro 2009]; pro-hADAM-TS 4 protein + H2O -> ? (cleavage site is RPRRAKR-/-FASL) [Izidoro 2009]; pro-hADAM-TS 6 protein + H2O -> ? (cleavage site is HHRQRR-/-SVSI) [Izidoro 2009]; pro-hADAMTS-17 protein + H2O -> ? (cleavage site is HVRKRR-/-ADPD) [Izidoro 2009]; pro-hADAMTS-23 protein + H2O -> ? (cleavage site is LKRRKR-/-AVNP) [Izidoro 2009]; pro-hTGF-best1 protein + H2O -> ? [Izidoro 2009]; pro-hTGF-beta1 protein + H2O -> ? (cleavage site is NRRKKR-/-ALDA) [Izidoro 2009]; pro-hTGF-beta2 protein + H2O -> ? (cleavage site is GQRKKR-/-ALDT) [Izidoro 2009]; pro-hTGF-beta3 protein + H2O -> ? (cleavage site is SSRHRR-/-ALDT) [Izidoro 2009]; pro-hTGF-beta4 protein + H2O -> ? (cleavage site is RSRGRR-/-FSQS) [Izidoro 2009]
Substrates and products in Homo sapiens: pro-MT-MMP 1 protein + H2O -> ? (cleavage site is NVRRKR-/-YALT) [Izidoro 2009]; pro-MT-MMP 11 protein + H2O -> ? (cleavage site is RHRQKR-/-FVLS) [Izidoro 2009]; pro-MT-MMP 3 protein + H2O -> ? (cleavage site is RNRQKR-/-FVLS) [Izidoro 2009]; pro-MT-MMP 4 protein + H2O -> ? (cleavage site is QSRRRR-/-QTPP) [Izidoro 2009]; pro-MT-MMP 6 protein + H2O -> ? (cleavage site is VRRRRR-/-YALS) [Izidoro 2009]; proaerolysin + H2O -> ? (cleavage site is KVRRAR-/-SVDG) [Izidoro 2009]; Pseudomonas toxin + H2O -> ? (cleavage site is RHRQPR-/-GWEQ) [Izidoro 2009]; Shiga toxin + H2O -> ? (cleavage site is ASRVAR-/-MASD) [Izidoro 2009]; human semaphorin 3F + H2O -> ? (the substrate is produced as a C-terminal or an N-terminal human growth hormone fusion from the pLexM vector. Cleavage at the RXRR furin recognition site in the C-terminus, which is essential for the interaction of the C-terminus of Sema3F with the b1 domain of neuropilin) [Parker 2010]; acetyl-RVRR-aminoluciferin + H2O -> acetyl-RVRR + D-aminoluciferin (the substrate consists of D-aminoluciferin coupled to the C-terminus of furin recognition peptide sequence, furin cleaves at the C-terminal to the last arginine residue. In the presence of furin, the probes are hydrolyzed to remove the peptide caging group and generate free D-aminoluciferin which subsequently produces light emission in the presence of firefly luciferase) [Dragulescu-Andrasi 2009]; acetyl-RYKR-4-methylcoumarin 7-amide + H2O -> acetyl-RYKR + 7-amino-4-methylcoumarin [Dragulescu-Andrasi 2009]; acetyl-RYKR-aminoluciferin + H2O -> acetyl-RYKR + D-aminoluciferin (the substrate consists of D-aminoluciferin coupled to the C-terminus of furin recognition peptide sequence, furin cleaves at the C-terminal to the last arginine residue. In the presence of furin, the probes are hydrolyzed to remove the peptide caging group and generate free D-aminoluciferin which subsequently produces light emission in the presence of firefly luciferase) [Dragulescu-Andrasi 2009]; furin performs a calcium-dependent proteolytic cleavage at the C-terminus of a consensus amino acid motif R-X-K/R-R, with X being any amino acid. This tetrapeptide motif provides sufficient specificity to bind the active furin [Dragulescu-Andrasi 2009]; pro-B-type natriuretic peptide + H2O -> B-type natriuretic peptide + pro-peptide of B-type natriuretic peptide (cleavage sequence is Arg73-Ala-Pro-Arg76-/-Ser77) [Semenov 2009]; furin cleavage sequence is RXXR-/-X, X is not Cys [Basak 2010]
Substrates and products in Homo sapiens: N-benzyloxycarbonyl-RVRR-4-methylcoumarin 7-amide + H2O -> N-benzyloxycarbonyl-RVRR + 7-amino-4-methylcoumarin [Basak 2010]; full-length (pro)renin receptor + H2O -> soluble (pro)renin receptor + 10 kDa fragment of (pro)renin receptor (i.e. (P)RR, a 35 kDa protein, cleavage site at Arg275-X-X-Arg278-/-, no activity with (P)RR mutant R275A/KT/R278A; product: i.e. s(P)RR, a 28 kDa protein) [Cousin 2009]; anthrax protective antigen-83 + H2O -> (not stated) [Remacle 2010]; glycoprotein 160 + H2O from HIV-1, low activity; products: (not stated) [Remacle 2010]; hemagglutinin + H2O from avian influenza H5N1 virus, high activity; products: (not stated) [Remacle 2010]; membrane type-1 matrix metalloproteinase proenzyme + H2O -> membrane type-1 matrix metalloproteinase + propeptide of membrane type-1 matrix metalloproteinase [Remacle 2010]; membrane type-1 matrix metalloproteinase proenzyme + H2O intracellular processing in breast carcinoma MCF-MT1-E240A-FLAG cells; products: membrane type-1 matrix metalloproteinase + propeptide of membrane type-1 matrix metalloproteinase [Remacle 2010]; pyroglutamic acid-RTKR-4-methylcoumarin 7-amide + H2O -> pyroglutamic acid-RTKR + 7-amino-4-methylcoumarin [Remacle 2010]; pro-CD109 + H2O -> CD109 + CD109 propeptide (CD109 is a glycosylphosphatidylinositol-anchored glycoprotein, cleavage motif comprises amino acids 1270-RRRR-1273) [Hagiwara 2010]; 2-amino benzoyl-AEQDRNTREVFAQ-T(3-nitro-tyrosine)-A + H2O -> 2-amino benzoyl-AEQDRNTR + EVFAQ-T(3-nitro-tyrosine)-A (furin-mediated cleavage of a fluorogenic peptide derived from hSARS-CoV spike protein) [Basak 2009]; Boc-RVRR-4-methylcoumarin 7-amide + H2O -> Boc-RVRR + 7-amino-4-methylcoumarin [Basak 2009]; furin performs autocleaqvage to its soluble form [Basak 2009]; proPDGF-A + H2O -> PDGF-A + PGDF-A propeptide (a growth factor proform) [Basak 2009]; proPDGF-B + H2O -> PDGF-B + PGDF-B propeptide (a growth factor proform of 31 kDa; product: mature form of 17 kDa) [Basak 2009]; proVEGF-C + H2O -> VEGF-C + VEGF-C propeptide (a growth factor proform) [Basak 2009]; Abz-GIRRKRSVSHQ-N-(2,4-dinitrophenyl)ethylenediamine + H2O -> Abz-GIRRKR + SVSHQ-N-(2,4-dinitrophenyl)ethylenediamine (FRET-peptide derived from Rous sarcoma viral envelope glycoprotein) [Izidoro 2010]; Abz-GRRTRREAIVQ-N-(2,4-dinitrophenyl)ethylenediamine + H2O -> Abz-GRRTRR + EAIVQ-N-(2,4-dinitrophenyl)ethylenediamine (FRET-peptide derived from Ebola Zaire viral envelope glycoprotein) [Izidoro 2010]
Substrates and products in Homo sapiens: Abz-HHRQRRSVSIQ-N-(2,4-dinitrophenyl)ethylenediamine + H2O -> Abz-HHRQRR + SVSIQ-N-(2,4-dinitrophenyl)ethylenediamine (FRET-peptide derived from human A disintegrin and metalloproteinase with thrombospondin ADAM-TS 6) [Izidoro 2010]; Abz-HKREKRQAKHQ-N-(2,4-dinitrophenyl)ethylenediamine + H2O -> Abz-HKREKR + QAKHQ-N-(2,4-dinitrophenyl)ethylenediamine (FRET-peptide derived from human bone morphogenetic protein hBMP-2) [Izidoro 2010]; Abz-HRREKRSVALQ-N-(2,4-dinitrophenyl)ethylenediamine + H2O -> Abz-HRREKR + SVALQ-N-(2,4-dinitrophenyl)ethylenediamine (FRET-peptide derived from Dengue 2 viral envelope glycoprotein) [Izidoro 2010]; Abz-HRRQKRSVALQ-N-(2,4-dinitrophenyl)ethylenediamine + H2O -> Abz-HRRQKR + SVALQ-N-(2,4-dinitrophenyl)ethylenediamine (FRET-peptide derived from Dengue 3 viral envelope glycoprotein) [Izidoro 2010]; Abz-KIRRRRDVVDQ-N-(2,4-dinitrophenyl)ethylenediamine + H2O -> Abz-KIRRRR + DVVDQ-N-(2,4-dinitrophenyl)ethylenediamine (FRET-peptide derived from Herpes HHV-6A viral envelope glycoprotein) [Izidoro 2010]; Abz-LKRRRRDTQQQ-N-(2,4-dinitrophenyl)ethylenediamine + H2O -> Abz-LKRRRR + DTQQQ-N-(2,4-dinitrophenyl)ethylenediamine (FRET-peptide derived from Borna disease viral envelope glycoprotein) [Izidoro 2010]; Abz-NLRRRRDLVDQ-N-(2,4-dinitrophenyl)ethylenediamine + H2O -> Abz-NLRRRR + DLVDQ-N-(2,4-dinitrophenyl)ethylenediamine (FRET-peptide derived from Herpes HHV-6B viral envelope glycoprotein) [Izidoro 2010]; Abz-RERRRKKRGLFGQ-N-(2,4-dinitrophenyl)ethylenediamine + H2O -> Abz-RERRRKKR + GLFGQ-N-(2,4-dinitrophenyl)ethylenediamine (FRET-peptide derived from a mutation of the H5N1 influenza hemagglutinin processing site) [Izidoro 2010]; Abz-RKRSRRQVNTQ-N-(2,4-dinitrophenyl)ethylenediamine + H2O -> Abz-RKRSRR + QVNTQ-N-(2,4-dinitrophenyl)ethylenediamine (FRET-peptide derived from Ebola Sudan viral envelope glycoprotein) [Izidoro 2010]; Abz-RRRAKRSPKHQ-N-(2,4-dinitrophenyl)ethylenediamine + H2O -> Abz-RRRAKR + SPKHQ-N-(2,4-dinitrophenyl)ethylenediamine (FRET-peptide derived from human bone morphogenetic protein hBMP-4) [Izidoro 2010]; Abz-RRRDKRSVALQ-N-(2,4-dinitrophenyl)ethylenediamine + H2O -> Abz-RRRDKR + SVALQ-N-(2,4-dinitrophenyl)ethylenediamine (FRET-peptide derived from Dengue 4 viral envelope glycoprotein) [Izidoro 2010]; Abz-RRRKKRGLFGQ-N-(2,4-dinitrophenyl)ethylenediamine + H2O -> Abz-RRRKKR + GLfGQ-N-(2,4-dinitrophenyl)ethylenediamine (FRET-peptide derived from the H5N1 influenza hemagglutinin processing site) [Izidoro 2010]
Substrates and products in Homo sapiens: Abz-RRRKKRGLSGQ-N-(2,4-dinitrophenyl)ethylenediamine + H2O -> Abz-RRRKKR + GLSGQ-N-(2,4-dinitrophenyl)ethylenediamine (FRET-peptide derived from a mutation of the H5N1 influenza hemagglutinin processing site) [Izidoro 2010]; Abz-RRRKKRSLFGQ-N-(2,4-dinitrophenyl)ethylenediamine + H2O -> Abz-RRRKKR + SLFGQ-N-(2,4-dinitrophenyl)ethylenediamine (FRET-peptide derived from a mutation of the H5N1 influenza hemagglutinin processing site) [Izidoro 2010]; Abz-SKRSRRSVSVQ-N-(2,4-dinitrophenyl)ethylenediamine + H2O -> Abz-SKRSRR + SVSVQVNTQ-N-(2,4-dinitrophenyl)ethylenediamine (FRET-peptide derived from Japan beta-encephalitis viral envelope glycoprotein) [Izidoro 2010]; Abz-SRRHKRFAGVQ-N-(2,4-dinitrophenyl)ethylenediamine + H2O -> Abz-SRRHKR + FAGVQ-N-(2,4-dinitrophenyl)ethylenediamine (FRET-peptide derived from measle virus Fo viral envelope glycoprotein) [Izidoro 2010]; Abz-SRRKRRDVTPQ-N-(2,4-dinitrophenyl)ethylenediamine + H2O -> Abz-SRRKRR + DVTPQ-N-(2,4-dinitrophenyl)ethylenediamine (FRET-peptide derived from Ebola Ivory Coast viral envelope glycoprotein) [Izidoro 2010]; Abz-SRRKRRSASTQ-N-(2,4-dinitrophenyl)ethylenediamine + H2O -> Abz-SRRKRR + SASTQ-N-(2,4-dinitrophenyl)ethylenediamine (FRET-peptide derived from Herpes HHV-8 viral envelope glycoprotein) [Izidoro 2010]; Abz-SSRHRRALDTQ-N-(2,4-dinitrophenyl)ethylenediamine + H2O -> Abz-SSRHRR + ALDTQ-N-(2,4-dinitrophenyl)ethylenediamine (FRET-peptide derived from human transforming growth factor TGF-beta3) [Izidoro 2010]; Abz-TRRFRRSITEQ-N-(2,4-dinitrophenyl)ethylenediamine + H2O -> Abz-TRRFRR + SITEQ-N-(2,4-dinitrophenyl)ethylenediamine (FRET-peptide derived from infectious bronchitis viral envelope glycoprotein) [Izidoro 2010]; pGlu-Arg-Thr-Lys-Arg-4-methylcoumaryl-7-amide + H2O -> pGlu-Arg-Thr-Lys-Arg + 7-amino-4-methylcoumarin [Sielaff 2011]; DSSARIRRNAKG + H2O -> DSSARIRR + NAKG (peptide-derived bone morphogenetic protein BMP10, cleavage occurs at residue R316) [Susan-Resiga 2011]; pGlu-Arg-Thr-Lys-4-methylcoumarin 7-amide + H2O -> pGlu-Arg-Thr-Lys + 7-amino-4-methylcoumarin [Bourne 2011]; pGlu-Arg-Thr-Lys-Arg-7-amido-4-methylcoumarin + H2O -> pGlu-Arg-Thr-Lys-Arg + 7-amino-4-methylcoumarin [Dahms 2014]; G-protein-coupled receptor GPR107 + H2O -> ? (recombinant HA-tagged substrate expressed in HeLa cells. GPR107 contains an extended furin recognition site that includes KSKR, a variant of the classical furin cleavage motif (Arg-Xaa-(Lys/Arg)-Arg), although not common among furin substrates, in GPR107 the Lys residue replaces the first conserved Arg) [Tafesse 2014]
Substrates and products in Homo sapiens: avian influenza virus A hemagglutinin + H2O -> ? (from strain vian influenza virus, A/chicken/Israel/810/2001 (H9N2), with R-S-K-R cleavage site) [Tse 2014]; Moloney murine leukemia virus Env precursor protein + H2O -> ? (furin cleaves the Env precursor into the surface and transmembrane subunits in the cell and then the viral protease cleaves the R-peptide from TM in newvirus. Structure analysis of the open cage-like structure like that of the R-peptide precursor and of the mature protein, overview. Furin cleavage not only separates the subunits and liberates the fusion peptide at the end of TM but also allows the C-terminal domain to relocate into a peripheral position. This conformational change might explain how the C-terminal domain of surface subunit gains the potential to undergo disulfide isomerization, an event that facilitates membrane fusion) [Sjoeberg 2014]; 5-carboxyfluorescein-Gln-Arg-Val-Arg-Arg-Ala-Val-Gly-Ile-Asp-Lys(5-carboxytetramethylrhodamine)-OH + H2O -> ? [Pearce 2019]; Notch 1 + H2O -> ? [Ginefra 2018]; proactivin A + H2O -> activin A + ? [Ginefra 2018]; phenylacetyl-Arg-Val-Arg-7-amido-4-methylcoumarin + H2O -> phenylacetyl-Arg-Val-Arg + 7-amino-4-methylcoumarin [Hardes 2017, Van Lam van 2019]; to transiently express the substrate factor IX (FIX, amino acids 29-461) in Nicotiana benthamiana plants, the signal peptide (amino acids 1-28) is removed from the FIX sequence (UniProt ID P00740) and replaced with a Nicotiana tabacum PR-1a signal peptide. a KDEL sequence and the His6 tag are added to the C-terminus. Enzyme substrate precursor polypeptide of factor IX (FIX) undergoes several post translational modifications (PTMs), including the removal of the signal peptide (aa 1-28), carboxylation of the first 12 glutamic acid residues downstream from the 18-amino acid propeptide sequence (aa 29-46) in the region rich in glutamic acid (aa 47-92, called the gamma-carboxyglutamic acid or Gla domain) at the N-terminus. Proper gamma-carboxylation of the Gla domain is required for binding to calcium and phospholipids that is critical for proper protease activity during coagulation. In vivo, vitamin K-dependent gamma-carboxylase binds to the 18-amino acid propeptide of FIX, which is then cleaved and is required for optimal binding of the Gla domain to Ca2+ and phospholipids [Mamedov 2019]; PA83 + H2O -> PA63 + PA20 (the protective antigen substrate is from Bacillus anthracis, commercial plant-produced deglycosylated PA83 (dPA83). Cleavage of the substrate generates two protein fragments with distinctly different molecular masses of 63 kDa (PA63) and 20 kDa (PA20). Plant-produced PA83 protein is almost fully cleaved by commercial furin, while plant-produced truncated enzymatically active furin displays about 75% relative activity compared to commercial human furin in vitro) [Mamedov 2019]
Substrates and products in Homo sapiens: protein APRIL + H2O -> ? (commercial substrate preparation) [Mamedov 2019]; high substrate selectivity and enzymatic activity of furin [Dahms 2016]
Metals and ions in Homo sapiens: Ca2+ (required) [Molloy 1992, Jean 1993, Dahms 2014, Dahms 2017, Dahms 2018, Ginefra 2018, Mamedov 2019]; Ca2+ (5-10 mM inhibit) [Molloy 1992]; Ca2+ (half-maximal activity at: 0.2 mM) [Molloy 1992]; Ca2+ (2.46 mM) [Jean 1993]; Ca2+ [Izidoro 2009]; Ca2+ (dependent on) [Dragulescu-Andrasi 2009, Becker 2010, Basak 2009, Pearce 2019]; Ca2+ required [Remacle 2010]; Mg2+ (selective activation of furin by Mg2+ ions as a result of cooperativity between furin subsites. Furin hydrolysis of peptides from measles virus fusion protein Fo and from Asian avian influenza A, H5N1, is activated between 60- and 80-fold by MgCl2. Both the pH profile of furin and its intrinsic fluorescence are modified by Mg2+ ions, which bind to furin with a Kd value of 1.1 mM) [Izidoro 2010]; Ca2+ (strict Ca2+ dependence, calcium-dependent activity regulation of furin) [Dahms 2016]

References:
[Molloy 1992] Molloy, S.S.; Bresnahan, P.A.; Leppla, S.H.; Klimpel, K.R.; Thomas, G. Human furin is a calcium-dependent serine endoprotease that recognizes the sequence Arg-X-X-Arg and efficiently cleaves anthrax toxin protective antigen (1992), J. Biol. Chem., 267, 16396-16402.
[Jean 1993] Jean, F.; Basak, A.; Rondeau, N.; Benjannet, S.; Hendy, G.N.; Seidah, N.G. Enzymic characterization of murine and human prohormone convertase-1 (mPC1 and hPC1) expressed in mammalian GH4C1 cells (1993), Biochem. J., 292, 891-900.
[Opal 2005] Opal, S.M.; Artenstein, A.W.; Cristofaro, P.A.; Jhung, J.W.; Palardy, J.E.; Parejo, N.A.; Lim, Y.P. Inter-alpha-inhibitor proteins are endogenous furin inhibitors and provide protection against experimental anthrax intoxication (2005), Infect. Immun., 73, 5101-5105.
[Podsiadlo 2004] Podsiadlo, P.; Komiyama, T.; Fuller, R.S.; Blum, O. Furin inhibition by compounds of copper and zinc (2004), J. Biol. Chem., 279, 36219-36227.
[Kacprzak 2004] Kacprzak, M.M.; Peinado, J.R.; Than, M.E.; Appel, J.; Henrich, S.; Lipkind, G.; Houghten, R.A.; Bode, W.; Lindberg, I. Inhibition of furin by polyarginine-containing peptides: nanomolar inhibition by nona-D-arginine (2004), J. Biol. Chem., 279, 36788-36794.
[Koo 2006] Koo, B.H.; Longpre, J.M.; Somerville, R.P.; Alexander, J.P.; Leduc, R.; Apte, S.S. Cell-surface processing of pro-ADAMTS9 by furin (2006), J. Biol. Chem., 281, 12485-12494.
[Anders 2006] Anders, L.; Mertins, P.; Lammich, S.; Murgia, M.; Hartmann, D.; Saftig, P.; Haass, C.; Ullrich, A. Furin-, ADAM 10-, and gamma-secretase-mediated cleavage of a receptor tyrosine phosphatase and regulation of beta-catenins transcriptional activity (2006), Mol. Cell. Biol., 26, 3917-3934.
[Remacle 2006] Remacle, A.G.; Rozanov, D.V.; Fugere, M.; Day, R.; Strongin, A.Y. Furin regulates the intracellular activation and the uptake rate of cell surface-associated MT1-MMP (2006), Oncogene, 25, 5648-5655.
[Dufour 2005] Dufour, E.K.; Desilets, A.; Longpre, J.M.; Leduc, R. Stability of mutant serpin/furin complexes: dependence on pH and regulation at the deacylation step (2005), Protein Sci., 14, 303-315.
[Han 2007] Han, J.; Gu, J.; Chi, C. Possible role of histone H1 in the regulation of furin-dependent proprotein processing (2007), Acta Biochim. Biophys. Sin., 39, 173-180.
[Kim 2008] Kim, J.M.; Jang, S.A.; Yu, B.J.; Sung, B.H.; Cho, J.H.; Kim, S.C. High-level expression of an antimicrobial peptide histonin as a natural form by multimerization and furin-mediated cleavage (2008), Appl. Microbiol. Biotechnol., 78, 123-130.
[Lee 2007] Lee, S.N.; Kacprzak, M.M.; Day, R.; Lindberg, I. Processing and trafficking of a prohormone convertase 2 active site mutant (2007), Biochem. Biophys. Res. Commun., 355, 825-829.
[Kurmanova 2007] Kurmanova, A.; Llorente, A.; Polesskaya, A.; Garred, O.; Olsnes, S.; Kozlov, J.; Sandvig, K. Structural requirements for furin-induced cleavage and activation of Shiga toxin (2007), Biochem. Biophys. Res. Commun., 357, 144-149.
[Bonod-Bidaud 2007] Bonod-Bidaud, C.; Beraud, M.; Vaganay, E.; Delacoux, F.; Font, B.; Hulmes, D.J.; Ruggiero, F. Enzymatic cleavage specificity of the proalpha1(V) chain processing analysed by site-directed mutagenesis (2007), Biochem. J., 405, 299-306.
[Rabah 2007] Rabah, N.; Gauthier, D.; Dikeakos, J.D.; Reudelhuber, T.L.; Lazure, C. The C-terminal region of the proprotein convertase 1/3 (PC1/3) exerts a bimodal regulation of the enzyme activity in vitro (2007), FEBS J., 274, 3482-3491.
[Pasquato 2007] Pasquato, A.; Dettin, M.; Basak, A.; Gambaretto, R.; Tonin, L.; Seidah, N.G.; Di Bello, C. Heparin enhances the furin cleavage of HIV-1 gp160 peptides (2007), FEBS Lett., 581, 5807-5813.
[Wanyiri 2007] Wanyiri, J.W.; OConnor, R.; Allison, G.; Kim, K.; Kane, A.; Qiu, J.; Plaut, A.G.; Ward, H.D. Proteolytic processing of the Cryptosporidium glycoprotein gp40/15 by human furin and by a parasite-derived furin-like protease activity (2007), Infect. Immun., 75, 184-192.
[Feliciangeli 2006] Feliciangeli, S.F.; Thomas, L.; Scott, G.K.; Subbian, E.; Hung, C.H.; Molloy, S.S.; Jean, F.; Shinde, U.; Thomas, G. Identification of a pH sensor in the furin propeptide that regulates enzyme activation (2006), J. Biol. Chem., 281, 16108-16116.
[Benjannet 2006] Benjannet, S.; Rhainds, D.; Hamelin, J.; Nassoury, N.; Seidah, N.G. The proprotein convertase (PC) PCSK9 is inactivated by furin and/or PC5/6A: functional consequences of natural mutations and post-translational modifications (2006), J. Biol. Chem., 281, 30561-30572.
[Shiryaev 2007] Shiryaev, S.A.; Remacle, A.G.; Ratnikov, B.I.; Nelson, N.A.; Savinov, A.Y.; Wei, G.; Bottini, M.; Rega, M.F.; Parent, A.; Desjardins, R.; Fugere, M.; Day, R.; Sabet, M.; Pellecchia, M.; Liddington, R.C.; Smith, J.W.; Mustelin, T.; Guiney, D.G.; Lebl, M.; Strongin, A.Y. Targeting host cell furin proprotein convertases as a therapeutic strategy against bacterial toxins and viral pathogens (2007), J. Biol. Chem., 282, 20847-20853.
[Bruns 2007] Bruns, J.B.; Carattino, M.D.; Sheng, S.; Maarouf, A.B.; Weisz, O.A.; Pilewski, J.M.; Hughey, R.P.; Kleyman, T.R. Epithelial Na+ channels are fully activated by furin- and prostasin-dependent release of an inhibitory peptide from the gamma-subunit (2007), J. Biol. Chem., 282, 6153-6160.
[Pasquato 2008] Pasquato, A.; Seidah, N.G. The H5N1 influenza variant Fujian-like hemagglutinin selected following vaccination exhibits a compromised furin cleavage: Neurological consequences of highly pathogenic Fujian H5N1 strains (2008), J. Mol. Neurosci., 35, 339-343.
[Tellier 2007] Tellier, E.; Negre-Salvayre, A.; Bocquet, B.; Itohara, S.; Hannun, Y.A.; Salvayre, R.; Auge, N. Role for furin in tumor necrosis factor alpha-induced activation of the matrix metalloproteinase/sphingolipid mitogenic pathway (2007), Mol. Cell. Biol., 27, 2997-3007.
[Follis 2006] Follis, K.E.; York, J.; Nunberg, J.H. Furin cleavage of the SARS coronavirus spike glycoprotein enhances cell-cell fusion but does not affect virion entry (2006), Virology, 350, 358-369.
[Komiyama 2009] Komiyama, T.; Coppola, J.M.; Larsen, M.J.; van Dort, M.E.; Ross, B.D.; Day, R.; Rehemtulla, A.; Fuller, R.S. Inhibition of furin/PC-catalyzed surface and intracellular processing by small molecules (2009), J. Biol. Chem., 284, 15729-15738.
[Hook 2009] Hook, V.; Funkelstein, L.; Toneff, T.; Mosier, C.; Hwang, S.R. Human pituitary contains dual cathepsin L and prohormone convertase processing pathway components involved in converting POMC into the peptide hormones ACTH, alpha-MSH, and beta-endorphin (2009), Endocrine, 35, 429-437.
[Gagliardo 2009] Gagliardo, B.; Kubat, N.; Faye, A.; Jaouen, M.; Durel, B.; Deschemin, J.C.; Canonne-Hergaux, F.; Sari, M.A.; Vaulont, S. Pro-hepcidin is unable to degrade the iron exporter ferroportin unless maturated by a furin-dependent process (2009), J. Hepatol., 50, 394-401.
[Ito 2009] Ito, K.; Kim, K.H.; Lok, A.S.; Tong, S. Characterization of genotype-specific carboxyl-terminal cleavage sites of hepatitis B virus e antigen precursor and identification of furin as the candidate enzyme (2009), J. Virol., 83, 3507-3517.
[Coppola 2008] Coppola, J.M.; Bhojani, M.S.; Ross, B.D.; Rehemtulla, A. A small-molecule furin inhibitor inhibits cancer cell motility and invasiveness (2008), Neoplasia, 10, 363-370.
[Gawlik 2009] Gawlik, K.; Shiryaev, S.A.; Zhu, W.; Motamedchaboki, K.; Desjardins, R.; Day, R.; Remacle, A.G.; Stec, B.; Strongin, A.Y. Autocatalytic activation of the furin zymogen requires removal of the emerging enzymes N-terminus from the active site (2009), PLoS ONE, 4, e5031.
[Izidoro 2009] Izidoro, M.A.; Gouvea, I.E.; Santos, J.A.; Assis, D.M.; Oliveira, V.; Judice, W.A.; Juliano, M.A.; Lindberg, I.; Juliano, L. A study of human furin specificity using synthetic peptides derived from natural substrates, and effects of potassium ions (2009), Arch. Biochem. Biophys., 487, 105-114.
[Parker 2010] Parker, M.W.; Hellman, L.M.; Xu, P.; Fried, M.G.; Vander Kooi, C.W. Furin processing of semaphorin 3F determines its anti-angiogenic activity by regulating direct binding and competition for neuropilin (2010), Biochemistry, 49, 4068-4075.
[Dragulescu-Andrasi 2009] Dragulescu-Andrasi, A.; Liang, G.; Rao, J. In vivo bioluminescence imaging of furin activity in breast cancer cells using bioluminogenic substrates (2009), Bioconjug. Chem., 20, 1660-1666.
[Semenov 2009] Semenov, A.G.; Postnikov, A.B.; Tamm, N.N.; Seferian, K.R.; Karpova, N.S.; Bloshchitsyna, M.N.; Koshkina, E.V.; Krasnoselsky, M.I.; Serebryanaya, D.V.; Katrukha, A.G. Processing of pro-brain natriuretic peptide is suppressed by O-glycosylation in the region close to the cleavage site (2009), Clin. Chem., 55, 489-498.
[Basak 2010] Basak, A.; Chen, A.; Scamuffa, N.; Mohottalage, D.; Basak, S.; Khatib, A.M. Blockade of furin activity and furin-induced tumor cells malignant phenotypes by the chemically synthesized human furin prodomain (2010), Curr. Med. Chem., 17, 2214-2221.
[Cousin 2009] Cousin, C.; Bracquart, D.; Contrepas, A.; Corvol, P.; Muller, L.; Nguyen, G. Soluble form of the (pro)renin receptor generated by intracellular cleavage by furin is secreted in plasma (2009), Hypertension, 53, 1077-1082.
[Remacle 2010] Remacle, A.G.; Gawlik, K.; Golubkov, V.S.; Cadwell, G.W.; Liddington, R.C.; Cieplak, P.; Millis, S.Z.; Desjardins, R.; Routhier, S.; Yuan, X.W.; Neugebauer, W.A.; Day, R.; Strongin, A.Y. Selective and potent furin inhibitors protect cells from anthrax without significant toxicity (2010), Int. J. Biochem. Cell Biol., 42, 987-995.
[Becker 2010] Becker, G.L.; Sielaff, F.; Than, M.E.; Lindberg, I.; Routhier, S.; Day, R.; Lu, Y.; Garten, W.; Steinmetzer, T. Potent inhibitors of furin and furin-like proprotein convertases containing decarboxylated P1 arginine mimetics (2010), J. Med. Chem., 53, 1067-1075.
[Hagiwara 2010] Hagiwara, S.; Murakumo, Y.; Mii, S.; Shigetomi, T.; Yamamoto, N.; Furue, H.; Ueda, M.; Takahashi, M. Processing of CD109 by furin and its role in the regulation of TGF-beta signaling (2010), Oncogene, 29, 2181-2191.
[Basak 2009] Basak, A.; Khatib, A.M.; Mohottalage, D.; Basak, S.; Kolajova, M.; Bag, S.S.; Basak, A. A novel enediynyl peptide inhibitor of furin that blocks processing of proPDGF-A, B and proVEGF-C (2009), PLoS ONE, 4, e7700.
[Izidoro 2010] Izidoro, M.A.; Assis, D.M.; Oliveira, V.; Santos, J.A.; Juliano, M.A.; Lindberg, I.; Juliano, L. Effects of magnesium ions on recombinant human furin: selective activation of hydrolytic activity upon substrates derived from virus envelope glycoprotein (2010), Biol. Chem., 391, 1105-1112.
[Sielaff 2011] Sielaff, F.; Than, M.E.; Bevec, D.; Lindberg, I.; Steinmetzer, T. New furin inhibitors based on weakly basic amidinohydrazones (2011), Bioorg. Med. Chem. Lett., 21, 836-840.
[Susan-Resiga 2011] Susan-Resiga, D.; Essalmani, R.; Hamelin, J.; Asselin, M.C.; Benjannet, S.; Chamberland, A.; Day, R.; Szumska, D.; Constam, D.; Bhattacharya, S.; Prat, A.; Seidah, N.G. Furin is the major processing enzyme of the cardiac-specific growth factor bone morphogenetic protein 10 (2011), J. Biol. Chem., 286, 22785-22794.
[Bourne 2011] Bourne, G.L.; Grainger, D.J. Development and characterisation of an assay for furin activity (2011), J. Immunol. Methods, 364, 101-108.
[Dahms 2014] Dahms, S.O.; Hardes, K.; Becker, G.L.; Steinmetzer, T.; Brandstetter, H.; Than, M.E. X-ray structures of human furin in complex with competitive inhibitors (2014), ACS Chem. Biol., 9, 1113-1118.
[Tafesse 2014] Tafesse, F.G.; Guimaraes, C.P.; Maruyama, T.; Carette, J.E.; Lory, S.; Brummelkamp, T.R.; Ploegh, H.L. GPR107, a G-protein-coupled receptor essential for intoxication by Pseudomonas aeruginosa exotoxin A, localizes to the Golgi and is cleaved by furin (2014), J. Biol. Chem., 289, 24005-24018.
[Tse 2014] Tse, L.V.; Hamilton, A.M.; Friling, T.; Whittaker, G.R. A novel activation mechanism of avian influenza virus H9N2 by furin (2014), J. Virol., 88, 1673-1683.
[Sjoeberg 2014] Sjoeberg, M.; Wu, S.R.; Loeving, R.; Rantalainen, K.; Lindqvist, B.; Garoff, H. Furin cleavage of the Moloney murine leukemia virus Env precursor reorganizes the spike structure (2014), Proc. Natl. Acad. Sci. USA, 111, 6034-6039.
[Dahms 2017] Dahms, S.O.; Jiao, G.S.; Than, M.E. Structural studies revealed active site distortions of human furin by a small molecule inhibitor (2017), ACS Chem. Biol., 12, 1211-1216 .
[Pearce 2019] Pearce, K.; Overton, L.; Gampe, R.; Barrett, G.; Taylor, J.; McKee, D.; Campobasso, N.; Nolte, R.; Reid, R. BacMam production and crystal structure of nonglycosylated apo human furin at 1.89 A resolution (2019), Acta Crystallogr. Sect. F, 75, 239-245 .
[Dahms 2018] Dahms, S.O.; Hardes, K.; Steinmetzer, T.; Than, M.E. X-ray structures of the proprotein convertase furin bound with substrate analogue inhibitors reveal substrate specificity determinants beyond the S4 pocket (2018), Biochemistry, 57, 925-934 .
[Ginefra 2018] Ginefra, P.; Filippi, B.G.H.; Donovan, P.; Bessonnard, S.; Constam, D.B. Compartment-specific biosensors reveal a complementary subcellular distribution of bioactive furin and PC7 (2018), Cell Rep., 22, 2176-2189 .
[Hardes 2017] Hardes, K.; Ivanova, T.; Thaa, B.; McInerney, G.M.; Klokk, T.I.; Sandvig, K.; Kuenzel, S.; Lindberg, I.; Steinmetzer, T. Elongated and shortened peptidomimetic inhibitors of the proprotein convertase furin (2017), ChemMedChem, 12, 613-620 .
[Van Lam van 2019] Van Lam van, T.; Ivanova, T.; Hardes, K.; Heindl, M.R.; Morty, R.E.; Boettcher-Friebertshaeuser, E.; Lindberg, I.; Than, M.E.; Dahms, S.O.; Steinmetzer, T. Design, synthesis, and characterization of macrocyclic inhibitors of the proprotein convertase furin (2019), ChemMedChem, 14, 673-685 .
[Mamedov 2019] Mamedov, T.; Musayeva, I.; Acsora, R.; Gun, N.; Gulec, B.; Mammadova, G.; Cicek, K.; Hasanova, G. Engineering, and production of functionally active human furin in N. benthamiana plant in vivo post-translational processing of target proteins by furin in plants (2019), PLoS ONE, 14, e0213438 .
[Dahms 2016] Dahms, S.O.; Arciniega, M.; Steinmetzer, T.; Huber, R.; Than, M.E. Structure of the unliganded form of the proprotein convertase furin suggests activation by a substrate-induced mechanism (2016), Proc. Natl. Acad. Sci. USA, 113, 11196-11201 .